Left side:
- 1-O-(1Z-alkenyl)-2-acyl-sn-glycero-3-phosphate [1-(Z)-alk-1-enyl-2-acyl-sn-glycero-3-phosphate(2−)]: CHEBI:77284; formula C6H7O7PR2, charge -2; SMILES */C=C\OC[C@H](COP(=O)([O-])[O-])OC(*)=O
- H2O [water]: CHEBI:15377; formula H2O, charge 0; SMILES O
Right side:
- a 1-O-(1Z-alkenyl)-2-acyl-sn-glycerol [1-(Z)-alk-1-enyl-2-acyl-sn-glycerol]: CHEBI:77296; formula C6H8O4R2, charge 0; SMILES */C=C\OC[C@H](CO)OC(*)=O
- phosphate [hydrogenphosphate]: CHEBI:43474; formula HO4P, charge -2; SMILES O=P([O-])([O-])O
Reaction SMILES (left to right): */C=C\OC[C@H](COP(=O)([O-])[O-])OC(*)=O.[H]O[H]>>*/C=C\OC[C@H](CO)OC(*)=O.O=P([O-])([O-])O
Status: approved, chemically balanced.

These participants make up RHEA:36211: 1-O-(1Z-alkenyl)-2-acyl-sn-glycero-3-phosphate + H2O = a 1-O-(1Z-alkenyl)-2-acyl-sn-glycerol + phosphate
Cross-references: KEGG R07383
